Curated chemical-gene interactions, Comparative Toxicogenomics Database
Organism: Homo sapiens

Interactions in context:
- the compound binds to and results in increased activity of NR1I2 protein (PMID 28289823)
- the compound binds to and results in decreased activity of NR1I3 protein (PMID 28289823)

Compound: tiracizine (MeSH C048166)
